4-Hydroxy-L-threonine (cpd03608) in ModelSEED biochemistry

formula C4H9NO4, charge 0, mass 135.0; SMILES [NH3+][C@H](C(=O)[O-])[C@H](O)CO; InChIKey JBNUARFQOCGDRK-GBXIJSLDSA-N

Synonyms: (2S,3S)-2-amino-3,4-dihydroxybutanoic acid; (2S,3S)-2-ammonio-3,4-dihydroxybutanoate; (2S,3S)-2-azaniumyl-3,4-dihydroxybutanoate; 3-hydroxyhomoserine; Hydroxythreonine; hydroxythreonine

KEGG C06056; MetaCyc CPD0-2189; ChEBI 60904; BiGG 4hthr

Formed in:
- Pyridoxol => 4-Hydroxy-L-threonine + 1-Deoxy-D-xylulose (rxn01400)
- H2O + 4-(Phosphonooxy)-threonine => Phosphate + 4-Hydroxy-L-threonine (rxn03446, EC 4.2.3.1)
- O2 + 2-Oxoglutarate + L-Threonine => CO2 + Succinate + 4-Hydroxy-L-threonine (rxn44376)
- H2O + 4-(Phosphonooxy)-L-threonine => Phosphate + 4-Hydroxy-L-threonine (rxn45473)
Consumed in:
- H+ + 4-Hydroxy-L-threonine => CO2 + 3-Aminopropane-1,2-diol (rxn03447, EC 4.1.1.-)
- 4-Hydroxy-L-threonine <=> Glycine + Glycolaldehyde (rxn26435, EC 4.1.2.-)
- ATP + 4-Hydroxy-L-threonine <=> ADP + H+ + 4-(Phosphonooxy)-L-threonine (rxn26436, EC 2.7.1.-)
- ATP + 4-Hydroxy-L-threonine <=> ADP + H+ + 4-(Phosphonooxy)-threonine (rxn49846)